ME3 (Homo sapiens): relations recorded in Comparative Toxicogenomics Database
This database curates links between chemicals and genes. Its gene-to-gene pairs are inferred by rule, often only because both genes are linked to the same chemical, so the cited papers may not show a direct effect.

ME3 has its expression controlled by NOG [PMID 27188386].
ME3 is affected by (+)-catechin [PMID 24763279]; 17beta-estradiol [PMID 19619570]; 2,3,7,8-tetrachlorodibenzodioxine [PMID 19619570]; 3,3',4,4',5-pentachlorobiphenyl [PMID 23146750]; Arsenic [PMID 25304211]; Bisphenol B [PMID 34186270]; CGP 52608 [PMID 28238834]; Lactic Acid [PMID 30851411]; Manganese [PMID 17175027]; acrylamide [PMID 28959563, 32763439]; aflatoxin B1 [PMID 30157460]; all-trans-retinoic acid [PMID 23724009]; benzo[a]pyrene [PMID 20064835, 27901495]; benzo[e]pyrene [PMID 30157460]; bisphenol A [PMID 31601247, 33376534]; cisplatin [PMID 27392435]; cobalt dichloride [PMID 19320972, 19376846]; dexamethasone [PMID 25047013]; dorsomorphin [PMID 27188386]; entinostat [PMID 26272509, 27188386]; fonofos [PMID 22847954]; iron dichloride [PMID 35984750]; kojic acid [PMID 16595896]; manganese(II) chloride [PMID 17175027]; methapyrilene [PMID 30157460].
ME3 is affected by methylmercury chloride [PMID 28001369]; niclosamide [PMID 36318118]; p-chloromercuribenzoic acid [PMID 26272509, 27188386]; panobinostat [PMID 26272509, 27188386]; parathion [PMID 22847954]; phenobarbital [PMID 19159669]; phenylmercury acetate [PMID 26272509, 27188386]; sunitinib [PMID 31533062]; terbufos [PMID 22847954]; trichostatin A [PMID 24935251, 26272509, 27188386]; triclosan [PMID 30510588]; valproic acid [PMID 23179753, 23527032, 24383497, 24935251, 25979313, 26272509 and 2 more]; vorinostat [PMID 26272509, 27188386].
ME3 is in a complex with RORA.